Possible Homo sapiens genes, matched automatically to the figure's text: NLRP3, HMGCR, VCAM1, ACLY, ICAM1, PCSK9, VEGFA

Caption: Schematic illustration depicting the potential anti-inflammatory effects of hypolipidemic agents primarily targeting LDL-C reduction. (A). Typically, HMGCR facilitates the activation of TLRs, which subsequently triggers the expression of inflammasome-related genes through the NF-kB signaling pathway. This leads to inflammasome formation and the activation of caspase-1 protein, resulting in the maturation of several pro-inflammatory cytokines, including TNF-a. TNF-a promotes the adhesion of various molecules, such as VCAM-1 and E-selectin, contributing to endothelial dysfunction. Statins may exert anti-inflammatory effects either by inhibiting HMGCR or by enhancing the expression of PXR, a receptor commonly found in the vasculature. Activation of PXR reduces the expression of these adhesion molecules, thus promoting vascular detoxification and reducing vascular inflammation. (B). PCSK9 increases the expression of VEGF-A and ICAM-1 adhesion molecules, which leads to the migration of monocytes and macrophages, thereby boosting the production of pro-inflammatory cytokines and causing endothelial dysfunction. Silencing PCSK9 may counteract these effects. (C). Bempedoic acid exerts its anti-inflammatory effects primarily by upregulating AMPK, which subsequently reduces the activation of MAPK pro-inflammatory pathways. Additionally, bempedoic acid may improve the inflammatory environment by decreasing the production of prostaglandin E2 through the inhibition of ACLY. Abbreviations: ACLY, ATP-citrate lyase; AMPK, AMP-activated protein kinase; BA, bempedoic acid; HMGCR, 3-hydroxy-3-methylglutaryl-CoA reductase; ICAM-1, intercellular adhesion molecule-1; LDL-C, low-density lipoprotein cholesterol; MAPK, mitogen-activated protein kinase; NF-kB, nuclear factor kappa B; PCSK9, proprotein convertase subtilisin/kexin type 9; PCSK9 i, proprotein convertase subtilisin/kexin type 9 inhibitor; PXR, pregnane X receptor; TLR, toll-like receptors; TNF-α, tumor necrosis factor-alpha; VCAM-1, vascular cell adhesion molecule-1; VEGF-A, vascular endothelial growth factor A. Created with www.BioRender.com. (assessed on 14 July 2024)
Paper: The Pleiotropic Effects of Lipid-Modifying Interventions: Exploring Traditional and Emerging Hypolipidemic Therapies. Dimitris Kounatidis, et al. Metabolites. 2024 Jul;14(7). PMC11278853, F1
Pathway figure: Schematic illustration depicting the potential anti-inflammatory effects of hypolipidemic agents primarily targeting LDL-C reduction
